Ortholog: TATA box-binding protein-associated factor RNA polymerase I subunit B
KEGG ortholog K15213
Symbol: TAF1B

[Functional classification]
* KEGG Orthology (KO) > Brite Hierarchies > Protein families: genetic information processing > Transcription machinery
* Transcription machinery > Eukaryotic type > RNA polymerase I system > Basal transcription factors > SL1/TIF-1B

[Genes in model organisms]
* Homo sapiens (human): TAF1B
* Mus musculus (house mouse): Taf1b
* Drosophila melanogaster (fruit fly): TAF1B
* Rattus norvegicus (rat): Taf1b
* Danio rerio (zebrafish): taf1b

[References]
* Friedrich JK et al. TBP-TAF complex SL1 directs RNA polymerase I pre-initiation complex formation and stabilizes upstream binding factor at the rDNA promoter. J Biol Chem 280:29551-8 (2005) PMID:15970593
